2'-deoxyadenosine
Danio rerio, Comparative Toxicogenomics Database, MeSH C058118

Effects on cell and tissue processes:
- [Cadmium affects metabolic process] which results in decreased abundance of 2'-deoxyadenosine, in Intestines (PMID 39288879)
- [[Cadmium co-treated with [Polypropylenes results in increased abundance of Microplastics]] affects metabolic process] which results in decreased abundance of 2'-deoxyadenosine, in Intestines (PMID 39288879)
- [[Cadmium co-treated with [Polyvinyl Chloride results in increased abundance of Microplastics]] affects metabolic process] which results in decreased abundance of 2'-deoxyadenosine, in Intestines (PMID 39288879)
